S-methylisothiopseudouronium
organism not stated, Comparative Toxicogenomics Database, MeSH C027744

S-methylisothiopseudouronium results in decreased activity of protein:
- NOS2 (PMID 23735732)
